One subsystem of Bordbar2011_HumanErythrocyte_MetabolicNetwork (BioModels MODEL1106080000), a genome-scale metabolic model of Homo sapiens: 4 reactions and 2 genes.

1. thiamine diphosphokinase, EC 2.7.6.2
   ATP + Thiamin -> AMP + H+ + Thiamine diphosphate  (cytoplasm)
   Genes: Tpk1.1

2. thiamin pyrophosphatase, EC 3.6.1, 3.6.1.-, 3.6.1.15
   H2O + Thiamine diphosphate -> H+ + Phosphate + Thiamin monophosphate  (cytoplasm)

3. thiamine-diphosphate kinase, EC 2.7.4.15, 2.7.6.2
   ATP + Thiamine diphosphate -> ADP + Thiamin triphosphate  (cytoplasm)

4. thiamine-triphosphatase, EC 3.6.1.28
   H2O + Thiamin triphosphate -> H+ + Phosphate + Thiamine diphosphate  (cytoplasm)
   Genes: ThmtP.1

Genes: ThmtP.1, Tpk1.1

Subsystem: Thiamine Metabolism